NPA3 (SGD:S000003833)
Organism: Saccharomyces cerevisiae S288C
Type: Gene Ontology causal activity model

Annotated activities:
- NPA3 has ATP hydrolysis activity [PMID 15082539]
- NPA3 has GTPase activity [PMID 21844196]
- NPA3 acts in nucleocytoplasmic transport [PMID 21844196]
- NPA3 acts in protein import into nucleus (input RPO21) [PMID 21844196]
- NPA3 acts in mitotic sister chromatid cohesion [PMID 21532343]
- NPA3 acts in protein import into nucleus (input RPB3) [PMID 21844196]
Other statements:
- NPA3 (located in cytoplasm) [PMID 14562095]
- NPA3 (located in cytosol) [PMID 26928762]